Candidate Homo sapiens genes, from OCR of the figure and alias matching: KIT, KITLG, C3, C5, PGD, LTB, IL1B

Caption: Mediators released from activated MCs. MCs express receptors that recognize different growth factors, immunoglobulins, bacterial components, and complement-derived factors. On a weight basis, ~50% of the protein content of a mature MC in the GI tract consists of varied proteases stored in the cell’s secretory granules ionically bound to serglycin proteoglycans. When MCs are activated (e.g., by their IgG receptors FcγRI and FcγRIII), they exocytose the preformed mediators from their secretory granules. Minutes to hours later, the activated MCs generate and release varied lipid mediators and cytokine/chemokine mediators, respectively. MCs are heterogeneous immune cells in tissues, and the combinations of mediators they produce are dependent on the cell’s phenotype and the activating signaling pathway.
Paper: The Multifaceted Mast Cell in Inflammatory Bowel Disease. Matthew J. Hamilton, et al. Inflamm Bowel Dis. ;20(12):2364-2378. PMC4428674, FIGURE 1
Pathway figure: Mediators released from activated MCs
